Pathway figure: Wnt/Beta-catenin signaling pathway
Paper: Targeting the canonical Wnt/β-catenin pathway in hematological malignancies. Eishi Ashihara, et al. Cancer Sci. 2015 Jun;106(6):665-671. PMC4471797, F1
Candidate Homo sapiens genes, from OCR of the figure and alias matching: CDH1, GSK3B, APC, CCND1, BCL9
Candidate Mus musculus genes, from OCR of the figure and alias matching: Cdh1, Apc, Ccnd1, Myc, Bcl9

Caption: Wnt/β-catenin signaling pathway. In the absence of Wnt, in the “Wnt signal-off” state (left panel), the β-catenin destruction complex is polyubiquitinated by β-transducin repeat-containing protein (β-TrCP) and phosphorylated β-catenin (β-Cat) is then degraded by the proteasome. In the presence of Wnt, in the “Wnt signal-on” state (right panel), phosphorylation of β-catenin is suppressed and β-catenin escapes from degradation. Free cytoplasmic β-catenin translocates to the nucleus and forms a complex with T-cell factor (TCF)/lymphocyte enhancer factor (LEF). The β-catenin/TCF complex activates the transcription of target genes including cyclin D1 and c-myc. APC, adenomatous polyposis coli; BCL9, B-cell chronic leukocytic leukemia/lymphoma 9; CBP, c-AMP response element binding protein-binding protein; CK1α, casein kinase 1α; Dkk, Dickkopf; Dvl, dishevelled; Fz, Frizzled; HDAC, histone deacetylase; LRP5/6, lipoprotein receptor-related protein 5/6; P, phosphorylation; PYG, pygopus; SFRP, soluble frizzled-related protein; Ub, ubiquitination; WIF-1, Wnt inhibitory factor-1.
